ginger extract (part 1 of 2)
Homo sapiens, Comparative Toxicogenomics Database, MeSH C000713927

Interactions in context:
- [ginger extract results in increased abundance of Oils, Volatile] inhibits the reaction [bisphenol A results in decreased expression of ACTA1 protein] (PMID 33376534)
- [ginger extract results in increased abundance of Oils, Volatile] inhibits the reaction [bisphenol A results in decreased expression of ACTB protein] (PMID 33376534)
- [ginger extract results in increased abundance of Oils, Volatile] which results in decreased expression of ACTB protein (PMID 33376534)
- [[ginger extract results in increased abundance of Oils, Volatile] which co-treated with bisphenol A] affects the expression of ACTBL2 protein (PMID 33376534)
- [ginger extract results in increased abundance of Oils, Volatile] inhibits the reaction [bisphenol A results in decreased expression of ACTN1 protein] (PMID 33376534)
- [ginger extract results in increased abundance of Oils, Volatile] which results in increased expression of ACTN1 protein (PMID 33376534)
- [[ginger extract results in increased abundance of Oils, Volatile] which co-treated with bisphenol A] affects the expression of ACTN3 protein (PMID 33376534)
- [ginger extract results in increased abundance of Oils, Volatile] which results in decreased expression of ACTR1B protein (PMID 33376534)
- [[ginger extract results in increased abundance of Oils, Volatile] which co-treated with bisphenol A] affects the expression of ADCY6 protein (PMID 33376534)
- [ginger extract results in increased abundance of Oils, Volatile] inhibits the reaction [bisphenol A results in decreased expression of AFAP1L1 protein] (PMID 33376534)
- [[ginger extract results in increased abundance of Oils, Volatile] which co-treated with bisphenol A] affects the expression of AIFM1 protein (PMID 33376534)
- [ginger extract results in increased abundance of Oils, Volatile] inhibits the reaction [bisphenol A results in decreased expression of AIFM2 protein] (PMID 33376534)
- [[ginger extract results in increased abundance of Oils, Volatile] which co-treated with bisphenol A] affects the expression of AK2 protein (PMID 33376534)
- [ginger extract results in increased abundance of Oils, Volatile] which results in decreased expression of AK2 protein (PMID 33376534)
- [[ginger extract results in increased abundance of Oils, Volatile] which co-treated with bisphenol A] affects the expression of ANKRD28 protein (PMID 33376534)
- [[ginger extract results in increased abundance of Oils, Volatile] which co-treated with bisphenol A] affects the expression of ANKRD31 protein (PMID 33376534)
- [ginger extract results in increased abundance of Oils, Volatile] inhibits the reaction [bisphenol A results in increased expression of APOD protein] (PMID 33376534)
- [ginger extract results in increased abundance of Oils, Volatile] which results in increased expression of APOE protein (PMID 33376534)
- [ginger extract results in increased abundance of Oils, Volatile] inhibits the reaction [bisphenol A results in increased expression of APOM protein] (PMID 33376534)
- [ginger extract results in increased abundance of Oils, Volatile] inhibits the reaction [bisphenol A results in decreased expression of ARAP1 protein] (PMID 33376534)
- [ginger extract results in increased abundance of Oils, Volatile] which results in decreased expression of ARFGAP2 protein (PMID 33376534)
- [ginger extract results in increased abundance of Oils, Volatile] inhibits the reaction [bisphenol A results in increased expression of ARFGAP3 protein] (PMID 33376534)
- [ginger extract results in increased abundance of Oils, Volatile] inhibits the reaction [bisphenol A results in decreased expression of ARFGEF1 protein] (PMID 33376534)
- [[ginger extract results in increased abundance of Oils, Volatile] which co-treated with bisphenol A] affects the expression of ARFGEF2 protein (PMID 33376534)
- [ginger extract results in increased abundance of Oils, Volatile] which results in decreased expression of ARID3A protein (PMID 33376534)
- [[ginger extract results in increased abundance of Oils, Volatile] which co-treated with bisphenol A] affects the expression of ARRDC1 protein (PMID 33376534)
- [[ginger extract results in increased abundance of Oils, Volatile] which co-treated with bisphenol A] affects the expression of ATAD2 protein (PMID 33376534)
- [ginger extract results in increased abundance of Oils, Volatile] inhibits the reaction [bisphenol A results in decreased expression of ATL2 protein] (PMID 33376534)
- [ginger extract results in increased abundance of Oils, Volatile] inhibits the reaction [bisphenol A results in decreased expression of ATP10B protein] (PMID 33376534)
- [ginger extract results in increased abundance of Oils, Volatile] inhibits the reaction [bisphenol A results in increased expression of ATP5F1E protein] (PMID 33376534)
- [ginger extract results in increased abundance of Oils, Volatile] inhibits the reaction [bisphenol A results in increased expression of ATP5MF-PTCD1 protein] (PMID 33376534)
- [ginger extract results in increased abundance of Oils, Volatile] inhibits the reaction [bisphenol A results in increased expression of ATP5MJ protein] (PMID 33376534)
- [ginger extract results in increased abundance of Oils, Volatile] inhibits the reaction [bisphenol A results in decreased expression of ATP8 protein] (PMID 33376534)
- [[ginger extract results in increased abundance of Oils, Volatile] which co-treated with bisphenol A] affects the expression of B4GALT3 protein (PMID 33376534)
- [[ginger extract results in increased abundance of Oils, Volatile] which co-treated with bisphenol A] affects the expression of B4GAT1 protein (PMID 33376534)
- [[ginger extract results in increased abundance of Oils, Volatile] which co-treated with bisphenol A] affects the expression of BAK1 protein (PMID 33376534)
- [[ginger extract results in increased abundance of Oils, Volatile] which co-treated with bisphenol A] affects the expression of BASP1 protein (PMID 33376534)
- [ginger extract results in increased abundance of Oils, Volatile] inhibits the reaction [bisphenol A results in decreased expression of BMPR1A protein] (PMID 33376534)
- [ginger extract results in increased abundance of Oils, Volatile] inhibits the reaction [bisphenol A results in increased expression of BRD9 protein] (PMID 33376534)
- [ginger extract results in increased abundance of Oils, Volatile] inhibits the reaction [bisphenol A results in decreased expression of C4A protein] (PMID 33376534)
- [ginger extract results in increased abundance of Oils, Volatile] which results in decreased expression of C5AR2 protein (PMID 33376534)
- [[ginger extract results in increased abundance of Oils, Volatile] which co-treated with bisphenol A] affects the expression of C9 protein (PMID 33376534)
- [ginger extract results in increased abundance of Oils, Volatile] inhibits the reaction [bisphenol A results in decreased expression of CCDC12 protein] (PMID 33376534)
- [ginger extract results in increased abundance of Oils, Volatile] inhibits the reaction [bisphenol A results in decreased expression of CCDC22 protein] (PMID 33376534)
- [ginger extract results in increased abundance of Oils, Volatile] which results in increased expression of CCDC97 protein (PMID 33376534)
- [[ginger extract results in increased abundance of Oils, Volatile] which co-treated with bisphenol A] affects the expression of CDCA5 protein (PMID 33376534)
- [ginger extract results in increased abundance of Oils, Volatile] which results in decreased expression of CDK13 protein (PMID 33376534)
- [ginger extract results in increased abundance of Oils, Volatile] which results in increased expression of CHCHD10 protein (PMID 33376534)
- [[ginger extract results in increased abundance of Oils, Volatile] which co-treated with bisphenol A] affects the expression of CKM protein (PMID 33376534)
- [[ginger extract results in increased abundance of Oils, Volatile] which co-treated with bisphenol A] affects the expression of CNOT11 protein (PMID 33376534)
- [ginger extract results in increased abundance of Oils, Volatile] inhibits the reaction [bisphenol A results in increased expression of COA3 protein] (PMID 33376534)
- [ginger extract results in increased abundance of Oils, Volatile] inhibits the reaction [bisphenol A results in increased expression of COA7 protein] (PMID 33376534)
- [[ginger extract results in increased abundance of Oils, Volatile] which co-treated with bisphenol A] affects the expression of COG7 protein (PMID 33376534)
- [[ginger extract results in increased abundance of Oils, Volatile] which co-treated with bisphenol A] affects the expression of COL1A1 protein (PMID 33376534)
- [[ginger extract results in increased abundance of Oils, Volatile] which co-treated with bisphenol A] affects the expression of CORO1A protein (PMID 33376534)
- [ginger extract results in increased abundance of Oils, Volatile] inhibits the reaction [bisphenol A results in increased expression of COX2 protein] (PMID 33376534)
- [ginger extract results in increased abundance of Oils, Volatile] which results in decreased expression of COX6A1 protein (PMID 33376534)
- [[ginger extract results in increased abundance of Oils, Volatile] which co-treated with bisphenol A] affects the expression of CRBN protein (PMID 33376534)
- [[ginger extract results in increased abundance of Oils, Volatile] which co-treated with bisphenol A] affects the expression of CSNK1G3 protein (PMID 33376534)
- [ginger extract results in increased abundance of Oils, Volatile] inhibits the reaction [bisphenol A results in decreased expression of CYTB protein] (PMID 33376534)
- [ginger extract results in increased abundance of Oils, Volatile] inhibits the reaction [bisphenol A results in increased expression of DARS2 protein] (PMID 33376534)
- [ginger extract results in increased abundance of Oils, Volatile] inhibits the reaction [bisphenol A results in decreased expression of DDX49 protein] (PMID 33376534)
- [[ginger extract results in increased abundance of Oils, Volatile] which co-treated with bisphenol A] affects the expression of DDX52 protein (PMID 33376534)
- [ginger extract results in increased abundance of Oils, Volatile] which results in increased expression of DERL2 protein (PMID 33376534)
- [ginger extract results in increased abundance of Oils, Volatile] inhibits the reaction [bisphenol A results in decreased expression of DHX16 protein] (PMID 33376534)
- [[ginger extract results in increased abundance of Oils, Volatile] which co-treated with bisphenol A] affects the expression of DHX37 protein (PMID 33376534)
- [[ginger extract results in increased abundance of Oils, Volatile] which co-treated with bisphenol A] affects the expression of DIABLO protein (PMID 33376534)
- [[ginger extract results in increased abundance of Oils, Volatile] which co-treated with bisphenol A] affects the expression of DMBT1 protein (PMID 33376534)
- [ginger extract results in increased abundance of Oils, Volatile] inhibits the reaction [bisphenol A results in decreased expression of DNAH10 protein] (PMID 33376534)
- [ginger extract results in increased abundance of Oils, Volatile] inhibits the reaction [bisphenol A results in increased expression of DNAH17 protein] (PMID 33376534)
- [[ginger extract results in increased abundance of Oils, Volatile] which co-treated with bisphenol A] affects the expression of DYNC1I2 protein (PMID 33376534)
- [ginger extract results in increased abundance of Oils, Volatile] inhibits the reaction [bisphenol A results in increased expression of ELOF1 protein] (PMID 33376534)
- [[ginger extract results in increased abundance of Oils, Volatile] which co-treated with bisphenol A] affects the expression of EPS8L2 protein (PMID 33376534)
- [ginger extract results in increased abundance of Oils, Volatile] which results in increased expression of ERCC6 protein (PMID 33376534)
- [[ginger extract results in increased abundance of Oils, Volatile] which co-treated with bisphenol A] affects the expression of ERG28 protein (PMID 33376534)
- [[ginger extract results in increased abundance of Oils, Volatile] which co-treated with bisphenol A] affects the expression of ETFA protein (PMID 33376534)
- [ginger extract results in increased abundance of Oils, Volatile] inhibits the reaction [bisphenol A results in increased expression of EXTL2 protein] (PMID 33376534)
- [ginger extract results in increased abundance of Oils, Volatile] which results in decreased expression of F2 protein (PMID 33376534)
- [ginger extract results in increased abundance of Oils, Volatile] inhibits the reaction [bisphenol A results in increased expression of F5 protein] (PMID 33376534)
- [ginger extract results in increased abundance of Oils, Volatile] which results in decreased expression of FBLN1 protein (PMID 33376534)
- [ginger extract results in increased abundance of Oils, Volatile] inhibits the reaction [bisphenol A results in increased expression of FGB protein] (PMID 33376534)
- [ginger extract results in increased abundance of Oils, Volatile] inhibits the reaction [bisphenol A results in increased expression of FGFR1OP2 protein] (PMID 33376534)
- [[ginger extract results in increased abundance of Oils, Volatile] which co-treated with bisphenol A] affects the expression of FKBP14 protein (PMID 33376534)
- [[ginger extract results in increased abundance of Oils, Volatile] which co-treated with bisphenol A] affects the expression of GMPR2 protein (PMID 33376534)
- [ginger extract results in increased abundance of Oils, Volatile] inhibits the reaction [bisphenol A results in increased expression of GPX3 protein] (PMID 33376534)
- [ginger extract results in increased abundance of Oils, Volatile] inhibits the reaction [bisphenol A results in increased expression of GTF2H4 protein] (PMID 33376534)
- [ginger extract results in increased abundance of Oils, Volatile] inhibits the reaction [bisphenol A results in decreased expression of GTF3C1 protein] (PMID 33376534)
- [ginger extract results in increased abundance of Oils, Volatile] which results in increased expression of GUSB protein (PMID 33376534)
- [ginger extract results in increased abundance of Oils, Volatile] inhibits the reaction [bisphenol A results in decreased expression of GYPC protein] (PMID 33376534)
- [ginger extract results in increased abundance of Oils, Volatile] inhibits the reaction [bisphenol A results in increased expression of H2AC21 protein] (PMID 33376534)
- [[ginger extract results in increased abundance of Oils, Volatile] which co-treated with bisphenol A] affects the expression of HAUS5 protein (PMID 33376534)
- [[ginger extract results in increased abundance of Oils, Volatile] which co-treated with bisphenol A] affects the expression of HAUS8 protein (PMID 33376534)
- [[ginger extract results in increased abundance of Oils, Volatile] which co-treated with bisphenol A] affects the expression of HBD protein (PMID 33376534)
- [[ginger extract results in increased abundance of Oils, Volatile] which co-treated with bisphenol A] affects the expression of HERC4 protein (PMID 33376534)
- [ginger extract results in increased abundance of Oils, Volatile] which results in decreased expression of HFE protein (PMID 33376534)
- [[ginger extract results in increased abundance of Oils, Volatile] which co-treated with bisphenol A] affects the expression of HMGN1 protein (PMID 33376534)
- [[ginger extract results in increased abundance of Oils, Volatile] which co-treated with bisphenol A] affects the expression of HNRNPH1 protein (PMID 33376534)
- [[ginger extract results in increased abundance of Oils, Volatile] which co-treated with bisphenol A] affects the expression of HNRNPH3 protein (PMID 33376534)
- [ginger extract results in increased abundance of Oils, Volatile] inhibits the reaction [bisphenol A results in decreased expression of HNRNPL protein] (PMID 33376534)
- [[ginger extract results in increased abundance of Oils, Volatile] which co-treated with bisphenol A] affects the expression of HPS3 protein (PMID 33376534)
- [ginger extract results in increased abundance of Oils, Volatile] inhibits the reaction [bisphenol A results in increased expression of HSPE1 protein] (PMID 33376534)
- [ginger extract results in increased abundance of Oils, Volatile] inhibits the reaction [bisphenol A results in decreased expression of IGF2 protein] (PMID 33376534)
- [ginger extract results in increased abundance of Oils, Volatile] inhibits the reaction [bisphenol A results in decreased expression of INIP protein] (PMID 33376534)
- [ginger extract results in increased abundance of Oils, Volatile] inhibits the reaction [bisphenol A results in decreased expression of INTS8 protein] (PMID 33376534)
- [[ginger extract results in increased abundance of Oils, Volatile] which co-treated with bisphenol A] affects the expression of IPO13 protein (PMID 33376534)
- [ginger extract results in increased abundance of Oils, Volatile] inhibits the reaction [bisphenol A results in decreased expression of IQGAP3 protein] (PMID 33376534)
- [[ginger extract results in increased abundance of Oils, Volatile] which co-treated with bisphenol A] affects the expression of ITIH2 protein (PMID 33376534)
- [[ginger extract results in increased abundance of Oils, Volatile] which co-treated with bisphenol A] affects the expression of ITPRIP protein (PMID 33376534)
- [[ginger extract results in increased abundance of Oils, Volatile] which co-treated with bisphenol A] affects the expression of KDELR1 protein (PMID 33376534)
- [[ginger extract results in increased abundance of Oils, Volatile] which co-treated with bisphenol A] affects the expression of KDM1A protein (PMID 33376534)
- [[ginger extract results in increased abundance of Oils, Volatile] which co-treated with bisphenol A] affects the expression of KEAP1 protein (PMID 33376534)
- [[ginger extract results in increased abundance of Oils, Volatile] which co-treated with bisphenol A] affects the expression of KHDRBS1 protein (PMID 33376534)
- [ginger extract results in increased abundance of Oils, Volatile] inhibits the reaction [bisphenol A results in decreased expression of LAMTOR2 protein] (PMID 33376534)
- [ginger extract results in increased abundance of Oils, Volatile] inhibits the reaction [bisphenol A results in decreased expression of LDLRAP1 protein] (PMID 33376534)
- [ginger extract results in increased abundance of Oils, Volatile] inhibits the reaction [bisphenol A results in increased expression of LETMD1 protein] (PMID 33376534)
- [ginger extract results in increased abundance of Oils, Volatile] inhibits the reaction [bisphenol A results in decreased expression of LRRFIP2 protein] (PMID 33376534)
- [ginger extract results in increased abundance of Oils, Volatile] inhibits the reaction [bisphenol A results in increased expression of LUC7L protein] (PMID 33376534)
- [ginger extract results in increased abundance of Oils, Volatile] inhibits the reaction [bisphenol A results in decreased expression of LY6K protein] (PMID 33376534)
- [ginger extract results in increased abundance of Oils, Volatile] which results in decreased expression of LY6K protein (PMID 33376534)
- [ginger extract results in increased abundance of Oils, Volatile] which results in decreased expression of MACROH2A2 protein (PMID 33376534)
- [[ginger extract results in increased abundance of Oils, Volatile] which co-treated with bisphenol A] affects the expression of MAFG protein (PMID 33376534)
- [ginger extract results in increased abundance of Oils, Volatile] which results in decreased expression of MAP1LC3B2 protein (PMID 33376534)
- [[ginger extract results in increased abundance of Oils, Volatile] which co-treated with bisphenol A] affects the expression of MAVS protein (PMID 33376534)
- [ginger extract results in increased abundance of Oils, Volatile] which results in decreased expression of MAZ protein (PMID 33376534)
- [[ginger extract results in increased abundance of Oils, Volatile] which co-treated with bisphenol A] affects the expression of ME3 protein (PMID 33376534)
- [[ginger extract results in increased abundance of Oils, Volatile] which co-treated with bisphenol A] affects the expression of MEAF6 protein (PMID 33376534)
- [[ginger extract results in increased abundance of Oils, Volatile] which co-treated with bisphenol A] affects the expression of MED21 protein (PMID 33376534)
- [[ginger extract results in increased abundance of Oils, Volatile] which co-treated with bisphenol A] affects the expression of MED28 protein (PMID 33376534)
